# Ksr1-PP2A core enzyme complex (Ppp2r1a, Ppp2ca), untreated

Organism: Mus musculus
Source: CORUM
Cell line: brain
Purification: anti bait coimmunoprecipitation
Reference: PMID 12932319

The A and C core subunits were readily detected in the KSR1 immunoprecipitates from brain lysates, but much lower levels of the B subunit were observed.The data indicate that the PP2A core enzyme is a constitutive component of the KSR1 complex, whereas the regulatory B (Ppp2r2b) subunit interaction is induced by Ras pathway activation.

Subunits (3):
- Ksr1 (kinase suppressor of ras 1): Kinase suppressor of Ras 1
- Ppp2ca (protein phosphatase 2 (formerly 2A), catalytic subunit, alpha isoform): Serine/threonine-protein phosphatase 2A catalytic subunit alpha isoform
- Ppp2r1a (protein phosphatase 2, regulatory subunit A, alpha): Serine/threonine-protein phosphatase 2A 65 kDa regulatory subunit A alpha isoform

Functions: protein dephosphorylation; MAPK cascade; cytoplasm
